Complex: Phosphatidylinositol 3-kinase complex, class III, UVRAG variant
Organism: Homo sapiens
Complex Portal accession: CPX-74
Also called: PK3C3-PI3R4BECN1-UVRAG complex; phosphoinositide 3-kinase complex; 1-phosphatidylinositol 3-kinase complex; PtdIns-3-kinase complex; PI3-kinase complex; ATP:1-phosphatidyl-1D-myo-inositol 3-phosphotransferase complex; PI3K complex; PIK3C3-C2 complex
Assembly: Heterotetramer

A phosphatidylinositol 3-kinase complex that specifically phosphorylates 1-phosphatidyl-1D-myo-inositol(1−) (CHEBI:57880) in an ATP- and Mn(2+)-dependent manner. Plays a role in later stages of autophagy.

Gene Ontology: regulation of autophagy (GO:0010506); 1-phosphatidylinositol-3-kinase activity (GO:0016303); ATP binding (GO:0005524); phosphatidylinositol-3-phosphate biosynthetic process (GO:0036092); phosphatidylinositol 3-kinase complex, class III (GO:0035032)

Components:
1. manganese(2+) (CHEBI:29035)
2. BECN1 (Beclin-1, UniProt Q14457), 1 copy
3. PIK3C3 (Phosphatidylinositol 3-kinase catalytic subunit type 3, UniProt Q8NEB9), 1 copy
4. PIK3R4 (Phosphoinositide 3-kinase regulatory subunit 4, UniProt Q99570), 1 copy
5. UVRAG (UV radiation resistance-associated gene protein, UniProt Q9P2Y5), 1 copy

Ligands: specific substrate: 1-phosphatidyl-1D-myo-inositol(1−) (CHEBI:57880)
EC: 2.7.1.137
Evidence: physical interaction evidence used in manual assertion (ECO:0000353); intact:EBI-10688923
References: PMID 16467569